# Phomopsin A
KEGG compound C19955

Properties
- Formula: C36H45ClN6O12
- Exact mass: 788.2784
- Mol weight: 789.23

Classification
- Natural toxins > Fungal toxins > Mycotoxins > Others

Cross-references
- CAS: 64925-80-0
- PubChem: 135626421
- KNApSAcK: C00024794
- PDB-CCD: HOS[PDBj]
